Pathway figure: Schematic diagram for the protective effect of 3-BDB induced by PM2
Paper: 3-Bromo-4,5-dihydroxybenzaldehyde Protects Keratinocytes from Particulate Matter 2.5-Induced Damages. Ao-Xuan Zhen, et al. Antioxidants (Basel). 2023 Jun;12(6). PMC10295767, F7
Automatic matches of the figure's words to Homo sapiens gene names (unchecked): TP53, TP63, TP73, MAPK1, MAPK3, MAPK11, MAPK12, MAPK13, MAPK14, MAPK8, MAPK9, MAPK10, IL6, IL1A, IL1B, FOS, FOSB, JUN, JUNB, JUND

Caption: The schematic diagram for the protective effect of 3-BDB induced by PM2.5 was exhibited. 3-BDB inhibited ROS generation induced by PM2.5, which caused macromolecular damage, cell cycle arrest, and apoptosis. In addition, 3-BDB inhibited inflammatory cytokines release and MMPs expression through the MAPK signaling pathway, thus alleviating cell senescence through a complex intracellular mechanism
